A pathway curated in 14 organisms.

Members:
- Alpha,alpha-trehalose-phosphate synthase [UDP-forming] (EC 2.4.1.15), 7 proteins: D-glucose 6-phosphate + UDP-alpha-D-glucose = alpha,alpha-trehalose 6-phosphate + UDP + H(+)
- Trehalose-phosphatase (EC 3.1.3.12), 4 proteins: alpha,alpha-trehalose 6-phosphate + H2O = alpha,alpha-trehalose + phosphate
- Alpha,alpha-trehalose-phosphate synthase [UDP-forming] 1 (EC 2.4.1.15), 2 proteins: D-glucose 6-phosphate + UDP-alpha-D-glucose = alpha,alpha-trehalose 6-phosphate + UDP + H(+)
- Alpha,alpha-trehalose-phosphate synthase [UDP-forming] 2 (EC 2.4.1.15), 2 proteins: D-glucose 6-phosphate + UDP-alpha-D-glucose = alpha,alpha-trehalose 6-phosphate + UDP + H(+)
- Alpha,alpha-trehalose-phosphate synthase [UDP-forming] 56 kDa subunit (EC 2.4.1.15), 2 proteins: D-glucose 6-phosphate + UDP-alpha-D-glucose = alpha,alpha-trehalose 6-phosphate + UDP + H(+)
- Bifunctional UDP-4-keto-6-deoxyglucose-3,5-epimerase/-4-reductase (EC 1.1.1.-, 5.1.3.-), 2 proteins: UDP-4-dehydro-6-deoxy-alpha-D-glucose = UDP-4-dehydro-beta-L-rhamnose; UDP-4-dehydro-beta-L-rhamnose + NADPH + H(+) = UDP-beta-L-rhamnose + NADP(+)
- UDP-D-glucose 4,6-dehydratase (EC 4.2.1.76), 2 proteins: UDP-alpha-D-glucose = UDP-4-dehydro-6-deoxy-alpha-D-glucose + H2O
- Trifunctional UDP-glucose 4,6-dehydratase/UDP-4-keto-6-deoxy-D-glucose 3,5-epimerase/UDP-4-keto-L-rhamnose-reductase RHM1 (EC 4.2.1.76, 1.1.1.-, 5.1.3.-), 1 protein: UDP-alpha-D-glucose = UDP-4-dehydro-6-deoxy-alpha-D-glucose + H2O
- Trifunctional UDP-glucose 4,6-dehydratase/UDP-4-keto-6-deoxy-D-glucose 3,5-epimerase/UDP-4-keto-L-rhamnose-reductase RHM2 (EC 4.2.1.76, 1.1.1.-, 5.1.3.-), 1 protein: UDP-alpha-D-glucose = UDP-4-dehydro-6-deoxy-alpha-D-glucose + H2O; UDP-4-dehydro-6-deoxy-alpha-D-glucose = UDP-4-dehydro-beta-L-rhamnose; UDP-4-dehydro-beta-L-rhamnose + NADPH + H(+) = UDP-beta-L-rhamnose + NADP(+)
- Trifunctional UDP-glucose 4,6-dehydratase/UDP-4-keto-6-deoxy-D-glucose 3,5-epimerase/UDP-4-keto-L-rhamnose-reductase RHM3 (EC 4.2.1.76, 1.1.1.-, 5.1.3.-), 1 protein: UDP-alpha-D-glucose = UDP-4-dehydro-6-deoxy-alpha-D-glucose + H2O

Pathway: Carbohydrate biosynthesis.
